Curated chemical-gene interactions, Comparative Toxicogenomics Database
Organism: organism not stated

Effects on cell and tissue processes:
- the compound inhibits the reaction [AGT protein alternative form results in increased regulation of blood pressure], in Blood Vessels (PMID 2441155)

Compound: darodipine (MeSH C034600)
